Organism: Saccharomyces cerevisiae S288C
Source: YHTP2008, clusters from affinity purification and mass spectrometry

Subunits:
- ERG27
- ERG7

Complex: High-throughput cluster 349